Therapeutic mechanism of AD808 in the mouse model of Alzheimer’s disease
Study on the Pharmacological Efficacy and Mechanism of Dual-Target Liposome Complex AD808 Against Alzheimer’s Disease. Chang Liu, et al. Pharmaceuticals (Basel). 2025 Jul;18(7). PMC12298213, F17

Therapeutic mechanism of AD808 in the mouse model of Alzheimer’s disease. The superior therapeutic effect of AD808 stems from the synergistic action of ST707 and gh625-Zn7MT3. gh625-Zn7MT3 regulates metal homeostasis by chelating excess Cu2+, reducing Cu(II) to Cu(I) and forming a stable non-toxic gh625-Cu(I)4Zn4MT3 complex, inhibiting Aβ aggregation. Cu-bound MT3 is metabolized in ER, restoring brain homeostasis. ST707 activates the STING/IRF3 pathway, upregulating TREM2, which binds DAP12 to enhance Aβ clearance and neuroprotection. AD808 activates the STING/IRF3 pathway, upregulating TREM2, which binds DAP12 to enhance Aβ clearance and neuroprotection. Phosphorylated IRF3 also activates the PI3K/AKT pathway under hypoxia, regulating the balance of M1/M2 ratios and promoting microglial polarization toward the anti-inflammatory M2 phenotype. M2 microglia secrete anti-inflammatory cytokine (e.g., IL-4, IL-10), suppressing inflammatory responses, and neurotrophic factor production (e.g., BDNF, GDNF) enhancing axonal regeneration and facilitating the repair and functional remodeling of injured neurons. Figure Created in BioRender (Premium). (https://app.biorender.com/illustrations/682a852af77e4e38e90dc000?slideId=a44ed1b1-eb3a-4e04-bc9b-8d7ba86332b8, accessed on 30 March 2025)

Possible Homo sapiens genes, matched automatically to the figure's text: TREM2, IRF3, SYK, BDNF, GDNF, NGF
Possible Mus musculus genes, matched automatically to the figure's text: Trem2, Irf3, Syk, Bdnf, Gdnf, Ngf, Il1
